Autonomic regulation of cardiac function
Cholinergic Activity as a New Target in Diseases of the Heart. Ashbeel Roy, et al. Mol Med. 2014;20(1):527-537. PMC4365064, F1

Autonomic regulation of cardiac function. (1) Baroreceptors in the carotid arteries and aortic arch monitor arterial pressure. Increased arterial pressure activates signaling to the nucleus of the tractus solitarius (NTS) and reduces sympathetic output and simultaneously activates the parasympathetic nervous system. A decrease in arterial pressure has the opposite effect. (2) Activation of sympathetic nerves leads to positive chronotropic and inotropic responses as well as arteriolar constriction. (3) Activation of the parasympathetic system via the vagus nerve leads to negative chronotropy and lusitropy. (4) The cardiac NNCS amplifies parasympathetic cholinergic signaling and regulates heart rate recovery after activity. In addition, the cardiomyocyte-derived ACh prevents cardiac remodeling and hypertrophy under physiological conditions. (5) Vagus and/or sympathetic splanchnic nerve stimulation leads to activation of the antiinflammatory pathway, which involves secretion of nonneuronal ACh from splenic T cells. This T cell–derived ACh activates α7 nicotinic acetylcholine receptors (α7nAChRs) on macrophages and inhibits the release of proinflammatory cytokines.
